Reaction: UTP (MNXM1101474) + H(+) (MNXM1) + [Protein-PII] (MNXM96161) = diphosphate (MNXM11) + Uridylyl-[protein-PII] (MNXM6472)
Mass and charge balanced.
Compounds:
- UTP (MNXM1101474; chebi:46398), C9H11N2O15P3, charge -4, SMILES O=C1C=CN([C@@H]2O[C@H](COP(=O)([O-])OP(=O)([O-])OP(=O)([O-])[O-])[C@@H](O)[C@H]2O)C(=O)N1
- H(+) (MNXM1; mnx:PROTON), H, charge 1, SMILES [H+]
- [Protein-PII] (MNXM96161; keggC:C05250), C10H10N2O3*2, charge 0, SMILES [*]NC(=O)[C@H](CC1=CC=C(O)C=C1)NC([*])=O
- diphosphate (MNXM11; chebi:33019), HO7P2, charge -3, SMILES [H]OP(=O)([O-])OP(=O)([O-])[O-]
- Uridylyl-[protein-PII] (MNXM6472; keggC:C05326), C19H21N4O11P*2, charge 0, SMILES [*]NC(=O)[C@H](CC1=CC=C(OP(=O)(O)OC[C@H]2O[C@@H](N3C=CC(=O)NC3=O)[C@H](O)[C@@H]2O)C=C1)NC([*])=O

The same reaction in each source database:
- KEGG: UTP + [Protein-PII] <=> Diphosphate + Uridylyl-[protein-PII]
- SABIO-RK: UTP + [Protein-PII] = Diphosphate + Uridylyl-[protein-PII]
- ModelSEED: UTP + [Protein-PII] = PPi + H+ + Uridylyl-[protein-PII]

Names: UTP:[protein-PII] uridylyltransferase; R04733; [protein-PII] uridylyltransferase
EC numbers: 2.7.7.59 ([protein-PII] uridylyltransferase)
Source identifiers: KEGG R04733, SABIO-RK 4389, ModelSEED rxn06776
MetaNetX MNXR109089
